Target: KLRG2
Organism: Homo sapiens
Identifier: A4D1S0
Protein name: Killer cell lectin-like receptor subfamily G member 2

Regulation collected from pathway and interaction resources:
WNT11 (Protein Wnt-11) acts on KLRG2 [CellTalkDB; PMID 32103204]
WNT5B (Protein Wnt-5b) acts on KLRG2 [CellTalkDB; PMID 32103204]

Intercellular roles and location: receptor, transmembrane, transmembrane predicted